Ortholog: ABC transport system ATP-binding/permease protein
KEGG ortholog K21397

Functional classification:
KEGG Orthology (KO) > Brite Hierarchies > Protein families: signaling and cellular processes > Transporters
Transporters > ABC transporters, eukaryotic type > Other subfamilies > Other ABC transporters

Genes in model organisms:
Mycobacterium tuberculosis H37Rv: Rv1747
Synechocystis sp. PCC 6803: sll0778

Cross-references:
COG: COG0842 COG1131 COG1277 COG1716
TC: 3.A.1

References:
Curry JM et al. An ABC transporter containing a forkhead-associated domain interacts with a serine-threonine protein kinase and is required for growth of Mycobacterium tuberculosis in mice. Infect Immun 73:4471-7 (2005) doi:10.1128/IAI.73.8.4471-4477.2005
Molle V et al. Two FHA domains on an ABC transporter, Rv1747, mediate its phosphorylation by PknF, a Ser/Thr protein kinase from Mycobacterium tuberculosis. FEMS Microbiol Lett 234:215-23 (2004) doi:10.1016/j.femsle.2004.03.033
